Receptor: SLC16A6
Organism: Homo sapiens
Protein name: Monocarboxylate transporter 7

Ligands in cell-cell communication lists:
3-Hydroxybutyric acid: listed by MEBOCOST; metabolite transporter; PMID 32144120, 22302940, 38132294